Text mining of the figure suggests these Homo sapiens genes: CDK1, CGAS, BECN1, TBK1, MAX

Caption: SFTSV mediates cell cycle, apoptosis, and the cGAS-STING pathway to achieve immune escape. The main mechanism by which the SFTSV influences the host cell pathway is depicted in this picture. (1) NSs inhibit host cell cycle protein CDK1 to achieve viral replication. (2) SAFA recruits and promotes activation of the STING–TBK1 signaling axis against SFTSV infection; (3) NSs induce BECN-1-dependent autophagy by breaking the BECN1–BCL2 linkage and complete virus replication.
Paper: Recent Advances in the Study of the Immune Escape Mechanism of SFTSV and Its Therapeutic Agents. Lei Chen, et al. Viruses. 2023 Apr;15(4). PMC10142331, F2
Pathway figure: SFTSV mediates cell cycle, apoptosis, and the cGAS-STING pathway to achieve immune escape
